5-(alpha-Phenylethyl)semioxamazide
KEGG compound C15418
Also called: 5-(alpha-Methylbenzyl)semioxamazide

Properties:
  Formula: C10H13N3O2
  Exact mass: 207.1008
  Mol weight: 207.2291

Cross-references:
  PubChem: 17396415
  ChEBI: 79919
  NIKKAJI: J2.794.402G
